RRM3 (SGD:S000001073)
Organism: Saccharomyces cerevisiae S288C
Type: Gene Ontology causal activity model

Annotated activities:
- RRM3 has DNA helicase activity [direct assay: PMID 12050116]
- RRM3 acts in replication fork reversal [genetic interaction: PMID 26411679]
- RRM3 acts in DNA replication [mutant phenotype: PMID 10693764]
- RRM3 acts in replication fork progression beyond termination site [mutant phenotype: PMID 20797631]
Other statements:
- RRM3 (located in nuclear replication fork) [direct assay: PMID 26981397]
- RRM3 (located in replication fork) [direct assay: PMID 17114583]
- RRM3 (located in replication fork) [direct assay: PMID 26411679]